rpl36 (ZFIN:ZDB-GENE-040622-2)
GO-CAM causal activity model. Organism: Danio rerio.

Annotated activities:
- rpl36 acts causally upstream of or within brain development [PMID 15593329]
- rpl36 acts causally upstream of or within regulation of cell cycle [PMID 15138505]